CAX3 homodimer
Organism: Arabidopsis thaliana
Complex Portal accession: CPX-1600
Assembly: Homodimer

Cation antiporter complex that facilitates influx of cations, mainly Ca(2+) ions, into the cell and proton out of the cell. Required for normal growth and ion homeostasis. Loss of CAX3 results in a reduction in fresh growth weight under Ca(2+) stress and reduced vacuolar Ca(2+)-ATPase activity.

Gene Ontology: plant-type vacuole membrane (GO:0009705); cellular calcium ion homeostasis (GO:0006874); calcium:proton antiporter activity (GO:0015369); cation transport (GO:0006812); lithium ion transport (GO:0010351); calcium:proton antiporter complex (GO:0061993)

Components:
CAX3 (Vacuolar cation/proton exchanger 3, UniProt Q93Z81), 2 copies

Ligands: calcium(2+) (CHEBI:29108); H(+) (CHEBI:15378); sodium(1+) (CHEBI:29101); lithium(1+) (CHEBI:49713)
Evidence: biological system reconstruction evidence based on paralogy evidence used in manual assertion (ECO:0005546)